EC 3.2.1.58: glucan 1,3-beta-glucosidase (BRENDA) (part 5 of 6)
Reaction: (Glcbeta(1-3))n + H2O = (Glcbeta(1-3))n-1 + alpha-D-glucopyranose

Molecular weight:
- 104000 Da (enzyme precursor, gel filtration); Penicillium sp. KH10 [Ooi 2009]
- 107000 Da (x * 107000, SDS-PAGE); Candida albicans [Molina 1989]
- 120000 Da (x * 120000, SDS-PAGE); Coccidioides immitis [Kruse 1992]
- 20000 Da (gel filtration); Cyberlindnera jadinii [Villa 1976]
- 21000 Da (PAGE); Cyberlindnera jadinii [Villa 1976]
- 30000 Da (x * 30000, SDS-PAGE); Achlya bisexualis [Xin Du; Mullins 1999]
- 31500 Da (gel filtration); Trichoderma harzianum [Kitamoto 1987]
- 33000 Da (x * 33000, SDS-PAGE); Aplysia kurodai [Kumagai 2010]
- 35000 Da (x * 35000, SDS-PAGE); Periconia byssoides [Lin 2007]
- 40000 Da (PAGE); Rasamsonia emersonii [OConnell 2011]
- 42000 Da (x * 42000, SDS-PAGE); Candida albicans [Chambers 1993a]
- 43000 Da (gel filtration); Kluyveromyces aestuarii, Fungi imperfecti [Lachance 1977, Nagasaki 1977]
- 43000 Da (under glycosylated form); Saccharomyces cerevisiae [Sanchez 1982a]
- 43200 Da (x * 43200, deduced from gene sequence); Phytophthora infestans [McLeod 2003]
- 44000 Da (1 * 63000 + 1 * 44000, SDS-PAGE); Candida albicans [Molina 1989]
- 45000 Da (x * 45000, SDS-PAGE); Saccharomyces cerevisiae, Abracris flavolineata, Coprinopsis cinerea [Suzuki 2001, Genta 2007, Zhou 2015a]
- 45376 Da (1 * 45376, calculated from sequence); Komagataella pastoris [Xu 2006]
- 45600 Da; Candida albicans [Cutfield 1992]
- 46000 Da (x * 46200, sequence calculation, x * 46000, recombinant enzyme, SDS-PAGE, x * 47500, native enzyme, SDS-PAGE); Cyberlindnera saturnus [Peng 2011]
- 46200 Da (x * 46200, sequence calculation, x * 46000, recombinant enzyme, SDS-PAGE, x * 47500, native enzyme, SDS-PAGE); Cyberlindnera saturnus [Peng 2011]
- 46700 Da (x * 46700, about, sequence calculation); Pyrenophora tritici-repentis [Fu 2013]
- 47000 Da (1 * 47000 + 1 * 48000, SDS-PAGE, deglycosylated form); Saccharomyces cerevisiae [Ramirez 1989]
- 47000 Da (1 * 47000, SDS-PAGE); Komagataella pastoris [Xu 2006]
- 47000 Da (x * 47000, SDS-PAGE); Meyerozyma caribbica [Lim 2016]
- 47456 Da; Wickerhamomyces anomalus [Schwentke 2014]
- 47500 Da (x * 46200, sequence calculation, x * 46000, recombinant enzyme, SDS-PAGE, x * 47500, native enzyme, SDS-PAGE); Cyberlindnera saturnus [Peng 2011]
- 47500 Da (x * 47500, native enzyme, SDS-PAGE); Cyberlindnera saturnus [Peng 2009]
- 48000 Da (1 * 47000 + 1 * 48000, SDS-PAGE, deglycosylated form); Saccharomyces cerevisiae [Ramirez 1989]
- 48600 Da (x * 48600, SDS-PAGE); Saccharomyces cerevisiae [Narumi 2001]
- 49000 Da (1 * 49000); Wickerhamomyces anomalus [Izgue 2007a]
- 55500 Da (x * 55500, SDS-PAGE); Porodisculus pendulus [Iwamuro 1985]
- 55600 Da; Cellulomonas fimi [Yang 2015]
- 57000 Da; Aspergillus phoenicis [Kasahara 1992]
- 58800 Da; Saccharomyces cerevisiae [Sanchez 1982a]
- 59500 Da (TSK G3000SW, gel filtration); Porodisculus pendulus [Iwamuro 1985]
- 60000 Da (gel filtration); Zea mays [Huber 1981]
- 61000 Da (x * 61000, SDS-PAGE); Trichoderma viride [Kulminskaya 2001]
- 61000 Da (x * 61000, SDS-PAGE, different yeasts); Cyberlindnera jadinii, Saccharomyces cerevisiae, Kluyveromyces phaseolosporus, Geotrichum lactis [Sanchez 1982b]
- 62000 Da (x * 62000); Rhizoctonia solani [Vijayendra 2009]
- 63000 Da (1 * 63000 + 1 * 44000, SDS-PAGE); Candida albicans [Molina 1989]
- 63500 Da (x * 63500, deduced from gene sequence); Phytophthora infestans [McLeod 2003]
- 65000 Da (x * 65000, SDS-PAGE); Arcopilus cupreus [Jiang 2017a]
- 66000 Da; Cellulomonas fimi [Yang 2015]
- 66000 Da (x * 66000, SDS-PAGE); Hordeum vulgare [Kotake 1997]
- 66400 Da (gel filtration); Rhizomucor miehei [Guo 2015]
- 68000 Da (subunit weight); Strongylocentrotus purpuratus [Talbot 1982]
- 69000 Da (x * 69000, isoenzyme I, SDS-PAGE); Hordeum vulgare [Hrmova 1996]
- 70000 Da (gel filtration); Trichoderma reesei [Bamforth 1980]
- 71000 Da (x * 71000, isoenzyme II, SDS-PAGE); Hordeum vulgare [Hrmova 1996]
- 73000 Da (x * 73000, SDS-PAGE); Bipolaris zeicola [Nikolskaya 1998]
- 74000 Da; Pythium insidiosum [Keeratijarut 2015]
- 74000 Da (x * 74000, SDS-PAGE); Pythium insidiosum [Krajaejun 2010]
- 76500 Da (SDS-PAGE); Rhizomucor miehei [Guo 2015]
- 78000 Da (SDS-PAGE and isoelectric focussing); Trichoderma harzianum [Lorito 1994]
- 78000 Da (x * 78000, SDS-PAGE); Phanerodontia chrysosporium [Kawai 2006]
- 79800 Da; Pythium insidiosum [Keeratijarut 2015]
- 82000 Da (disc gel electrophoresis, varying polyacrylamide gel concentrations); Neurospora crassa [Hiura 1986]
- 82000 Da (x * 82000, SDS-PAGE); Helix pomatia [Marshall 1975]
- 82200 Da; Pythium insidiosum [Keeratijarut 2015]
- 83000 Da (x * 83000, deduced from gene sequence); Phytophthora infestans [McLeod 2003]
- 83100 Da (x * 83100, SDS-PAGE); Trichoderma asperellum [Bara 2003, Marcello 2008]
- 85000 Da (x * 85000, SDS-PAGE); Coprinopsis cinerea [Zhou 2015a]
- 85000 Da (x * 85000, deglycosylated form, SDS-PAGE); Saccharomyces cerevisiae [Ramirez 1989]

pH optimum:
- 3.8; Aspergillus phoenicis [Kasahara 1992]
- 4; Saccharomyces cerevisiae, Cyberlindnera saturnus [Suzuki 2001, Peng 2009]
- 4.2 (assay at); Lentinula edodes [Konno 2014]
- 4.4-4.5; Helix pomatia [Marshall 1975]
- 4.5; Neurospora crassa, Trichoderma viride, Penicillium sp. KH10, Meyerozyma caribbica [Hiura 1986, Kulminskaya 2001, Ooi 2009, Lim 2016]
- 4.5-5; Porodisculus pendulus, Zea mays, Wickerhamomyces anomalus [Iwamuro 1985, Huber 1982, Schwentke 2014]
- 4.6; Trichoderma harzianum [Kitamoto 1987]
- 4.6 (assay at); Pyrenophora tritici-repentis [Fu 2013]
- 4.7-5.2; Euglena gracilis [Barras 1969a]
- 5; Schizosaccharomyces japonicus, Kluyveromyces aestuarii, Cyberlindnera jadinii, Acremonium persicinum, Hordeum vulgare, Rhizoctonia solani, Cyberlindnera saturnus, Arcopilus cupreus, Rhizomucor miehei, Thermochaetoides thermophila, Coprinopsis cinerea [Fleet 1975, Lachance 1977, Villa 1976, Pitson 1995, Kotake 1997, Vijayendra 2009, Peng 2011, Jiang 2017a, Guo 2015, Jiang 2017b, Papageorgiou 2017, Zhou 2015b]
- 5 (assay at); Trichoderma asperellum [Marcello 2008]
- 5-5.5; Trichoderma reesei [Bamforth 1980]
- 5.1; Trichoderma asperellum [Bara 2003]
- 5.2 (assay at); Dichotomopilus indicus [Dubrovskaya 2018]
- 5.4; Strongylocentrotus purpuratus, Rasamsonia emersonii [Talbot 1982, OConnell 2011]
- 5.5-6; Candida albicans [Molina 1989]
- 5.7; Atriplex littoralis, Streptomyces sp. 1228, Aplysia kurodai [Boucaud 1987, Bielecki 1984, Kumagai 2010]
- 5.8; Gossypium hirsutum, Saccharomyces cerevisiae [Bucheli 1985, Narumi 2001]
- 6; Streptomyces murinus, Fungi imperfecti, Achlya bisexualis, Chaetomium sp., Abracris flavolineata, Periconia byssoides, Komagataella pastoris, Thermochaetoides thermophila, Cellulomonas fimi [Yokotsuka 1978, Nagasaki 1977, Xin Du; Mullins 1999, Sun 2006, Genta 2007, Lin 2007, Xu 2006, Li 2007, Yang 2015]
- 6 (assay at); Candida albicans [Nakatani 2014]
- 6.5 (enzyme I); Acremonium persicinum [Pitson 1995]
- 7; Corallococcus sp. EGB [Zhou 2017]
- 8; Coccidioides immitis [Kruse 1992]

pH range:
- 2-8; Kluyveromyces aestuarii [Lachance 1977]
- 2.8-8 (more than 50% of maximum activity within); Rasamsonia emersonii [OConnell 2011]
- 3-6.5; Helix pomatia, Penicillium sp. KH10 [Marshall 1975, Ooi 2009]
- 3-7; Euglena gracilis [Barras 1969a]
- 3-7 (activity range); Cyberlindnera saturnus [Peng 2009]
- 3-7 (activity range, profile, overview); Rhizoctonia solani [Vijayendra 2009]
- 4-7; Trichoderma harzianum [Lorito 1994]
- 4-7 (pH 4.0: about 85% of maximal activity, pH 7.0: about 75% of maximal activity); Thermochaetoides thermophila [Li 2007]
- 4-9 (more than 60% activity between pH 4.0 and 9.0); Coprinopsis cinerea [Zhou 2015b]
- 4.5-5.5; Trichoderma harzianum [Lorito 1994]
- 4.5-7 (enzyme II and III); Acremonium persicinum [Pitson 1995]
- 5 (58% of maximum activity); Cellulomonas fimi [Yang 2015]
- 5-7; Candida albicans [Molina 1989]
- 5-7 (50% of maximal activity at pH 5.0 and pH 7.0); Chaetomium sp. [Sun 2006]
- 5-7 (pH 5: about 40% of maximal activity, pH 7: about 25% of maximal activity); Periconia byssoides [Lin 2007]
- 5-7.5 (enzyme I); Acremonium persicinum [Pitson 1995]
- 6-7; Achlya bisexualis [Xin Du; Mullins 1999]
- 6-8 (the enzyme shows more than 75% of activity between pH 6.0 and 8.0); Corallococcus sp. EGB [Zhou 2017]
- 7 (72% of maximum activity); Cellulomonas fimi [Yang 2015]

Temperature optimum:
- 30 °C; Chaetomium sp. [Sun 2006]
- 30 °C (assay at); Candida albicans, Pyrenophora tritici-repentis [Nakatani 2014, Fu 2013]
- 30-40 °C; Achlya bisexualis [Xin Du; Mullins 1999]
- 37 °C; Cyberlindnera jadinii [Villa 1976]
- 37 °C (assay at); Lentinula edodes, Dichotomopilus indicus [Konno 2014, Dubrovskaya 2018]
- 37-40 °C; Coccidioides immitis [Kruse 1992]
- 40 °C; Trichoderma harzianum, Saccharomyces cerevisiae, Rhizoctonia solani, Cyberlindnera saturnus, Aplysia kurodai, Meyerozyma caribbica [Lorito 1994, Suzuki 2001, Vijayendra 2009, Peng 2009, Kumagai 2010, Peng 2011, Lim 2016]
- 40 °C (assay at); Trichoderma asperellum [Marcello 2008]
- 45 °C; Neurospora crassa, Porodisculus pendulus, Arcopilus cupreus [Hiura 1986, Iwamuro 1985, Jiang 2017a, Jiang 2017b]
- 46 °C; Trichoderma harzianum [Kitamoto 1987]
- 50 °C; Streptomyces murinus, Fungi imperfecti, Aspergillus phoenicis, Periconia byssoides, Rhizomucor miehei, Corallococcus sp. EGB [Yokotsuka 1978, Nagasaki 1977, Kasahara 1992, Lin 2007, Guo 2015, Zhou 2017]
- 50 °C (for short incubation times, 15 min); Candida albicans [Molina 1989]
- 53 °C; Helix pomatia [Marshall 1975]
- 55 °C; Trichoderma viride, Trichoderma asperellum [Kulminskaya 2001, Bara 2003]
- 55 °C (enzyme II); Acremonium persicinum [Pitson 1995]
- 60 °C; Strongylocentrotus purpuratus, Thermochaetoides thermophila, Penicillium sp. KH10, Wickerhamomyces anomalus, Coprinopsis cinerea [Talbot 1982, Li 2007, Ooi 2009, Schwentke 2014, Papageorgiou 2017, Zhou 2015b]
- 60 °C (enzyme III); Acremonium persicinum [Pitson 1995]
- 65 °C; Streptomyces sp. 1228, Rasamsonia emersonii [Bielecki 1984, OConnell 2011]
- 65 °C (enzyme I); Acremonium persicinum [Pitson 1995]

Temperature range:
- 20-60 °C (activity range); Cyberlindnera saturnus [Peng 2009]
- 30-55 °C (activity range); Cyberlindnera saturnus [Peng 2011]
- 30-60 °C (activity range, profile, overview); Rhizoctonia solani [Vijayendra 2009]
- 30-60 °C (the enzyme shows about 70% activity at 30°C, about 75% activity at 35°C, about 85% activity at 40°C, about 90% activity at 45°C, 100% activity at 50°C, about 88% activity at 55°C, about 65% activity at 60°C, about 40% activity at 65°C, and about 25% activity at 70°C); Corallococcus sp. EGB [Zhou 2017]
- 30-70 °C; Penicillium sp. KH10 [Ooi 2009]
- 30-80 °C (30°C: about 40% of maximal activity, 80°C: about 65% of maximal activity); Periconia byssoides [Lin 2007]
- 35-67 °C (35°C: about 70% of maximal activity, 67°C: about 85% of maximal activity); Thermochaetoides thermophila [Li 2007]
- 40-70 °C (more than 60% activity between 40 and 70°C); Coprinopsis cinerea [Zhou 2015b]

pI:
- 4.3 (isoelectric focusing); Rasamsonia emersonii [OConnell 2011]
- 4.5 (calculated from sequence); Komagataella pastoris [Xu 2006]
- 4.5 (sequence calculation); Cyberlindnera saturnus [Peng 2011]
- 4.8 (calculated); Wickerhamomyces anomalus, Arcopilus cupreus [Schwentke 2014, Jiang 2017b]
- 4.9 (calculated); Cellulomonas fimi [Yang 2015]
- 5.3 (isoelectric focusing); Corallococcus sp. EGB [Zhou 2017]
- 5.5; Abracris flavolineata [Genta 2007]
- 6 (calculated from amino acid sequence); Phytophthora infestans [McLeod 2003]
- 7.1 (calculated from amino acid sequence); Phytophthora infestans [McLeod 2003]
- 8.9 (calculated); Glaciozyma antarctica [Mohammadi 2018]

pH stability:
- 3-10; Saccharomyces cerevisiae [Suzuki 2001]
- 3-7 (purified native enzyme, highly stable); Rhizoctonia solani [Vijayendra 2009]
- 3-8; Kluyveromyces aestuarii [Lachance 1977]
- 3-9.5 (recombinant enzyme, 4°C, 2 h, stable); Cyberlindnera saturnus [Peng 2011]
- 3.1 (44% loss of activity after 75 min, underglycosylated form 93% loss of activity after 75 min); Saccharomyces cerevisiae [Sanchez 1982a]
- 4 (4 h, complete loss of activity); Cellulomonas fimi [Yang 2015]
- 4-6; Streptomyces murinus [Yokotsuka 1978]
- 4-7; Neurospora crassa [Hiura 1986]
- 4.5-10 (enzyme I, II and III); Acremonium persicinum [Pitson 1995]
- 5.5-10.5; Porodisculus pendulus [Iwamuro 1985]
- 6 (stable); Cellulomonas fimi [Yang 2015]
- 6-8 (the enzyme retains more than 60% of its original activity after 30 min of incubation at pH 6.0-8.0); Corallococcus sp. EGB [Zhou 2017]
- 7 (unstable above); Basidiomycota [Jeffcoat 1987]

Thermal stability:
- 22 °C (pH 3.5-7.5, stable for 24 h); Trichoderma viride [Kulminskaya 2001]
- 30 °C (looses activity at higher temperatures); Streptomyces murinus [Yokotsuka 1978]
- 30 °C (stable below); Chaetomium sp. [Sun 2006]
- 30 °C (stable below 30°C); Periconia byssoides [Lin 2007]
- 30-40 °C (purified enzyme, highly stable between for 1 h in citrate-phosphate buffer at pH 7.0); Rhizoctonia solani [Vijayendra 2009]
- 35 °C (stable below 35°C); Fungi imperfecti [Nagasaki 1977]
- 40 °C (purified recombinant enzyme, stable up to); Cyberlindnera saturnus [Peng 2011]
- 45 °C (50% inactivation); Aplysia kurodai [Kumagai 2010]
- 45 °C (90 min, 85% residual activity); Trichoderma asperellum [Bara 2003]
- 45 °C (stable below 45°C); Achlya bisexualis [Xin Du; Mullins 1999]
- 45 °C (stable for 45 min, underglycosylated form after 45 min 35% loss of activity); Saccharomyces cerevisiae [Sanchez 1982a]
- 50 °C (90 min, 57% residual activity); Trichoderma asperellum [Bara 2003]
- 50 °C (enzyme II and III, stable below 50°C); Acremonium persicinum [Pitson 1995]
- 50 °C (stable at); Thermochaetoides thermophila [Li 2007]
- 50 °C (stable below 50°C); Porodisculus pendulus [Iwamuro 1985]
- 50 °C (stable up to, on heating for 30 min); Saccharomyces cerevisiae [Suzuki 2001]
- 50 °C (the enzyme retains more than 80% of its original activity after 30 min of incubation at 50°C); Corallococcus sp. EGB [Zhou 2017]
- 50 °C (up to 50°C); Helix pomatia, Schizosaccharomyces japonicus [Marshall 1975, Fleet 1975]
- 50-70 °C (the enzyme is thermostable at 50°C but retains about 40% of its activity after incubation at 60°C for10 min (half-life of the enzyme at 60°C is about 8 min). Most of the enzyme activity is lost at above 70°C after 10 min); Thermochaetoides thermophila [Papageorgiou 2017]
- 52 °C (stable at 52°C for 20 min); Kluyveromyces aestuarii [Lachance 1977]
- 55 °C (enzyme I, stable below 55°C); Acremonium persicinum [Pitson 1995]
- 60 °C (1 h, enzyme retains 90% of its activity); Thermochaetoides thermophila [Li 2007]
- 60 °C (30 min, inactivated above); Chaetomium sp. [Sun 2006]
- 60 °C (after 15 min 100% loss of activity); Trichoderma reesei [Bamforth 1980]
- 65 °C (half-life 18.3 h); Rasamsonia emersonii [OConnell 2011]
- 65 °C (half-life: 55 min); Thermochaetoides thermophila [Li 2007]
- 70 °C (half-life: 21.5 min); Thermochaetoides thermophila [Li 2007]
- 80 °C (half-life: 5 min); Thermochaetoides thermophila [Li 2007]

Storage:
- -15°C, 10 days, 21% activity loss, 4°C, 10 days, 15% activity loss; Trichoderma reesei [Bamforth 1980]
- -20°C, 5 months, 25% loss of activity; Euglena gracilis [Barras 1969a]
- -20°C, loss of activity in some samples; Acremonium persicinum [Pitson 1995]
- -20°C, several months, no loss of activity; Saccharomyces cerevisiae [Cortat 1972]
- 1-4°C, sodium succinate buffer pH 5.0-5.5, 3 months, no loss of activity; Schizosaccharomyces japonicus [Fleet 1975]
- 4°C, 1 week, no loss of activity; Saccharomyces cerevisiae [Cortat 1972]
- 4°C, pH 5.0, stable for at least 6 months; Rasamsonia emersonii [OConnell 2011]
- crude and purified enzyme preparations, -80°C, 12 months, no loss of activity; Acremonium persicinum [Pitson 1995]
- crude enzyme preparations, 4°C, 5 weeks, 5% activity loss; Acremonium persicinum [Pitson 1995]
- freeze drying, 50% activity loss; Schizosaccharomyces japonicus [Fleet 1975]
- frozen, 8 months, 50% activity loss; Schizosaccharomyces japonicus [Fleet 1975]
- purified enzyme 4°C, 4 months, no loss of activity; Acremonium persicinum [Pitson 1995]
- room temperature, several hours; Helix pomatia [Marshall 1975]

Organic solvents:
- Ethanol (10-15% v/v, about 70% of maximum actviity); Wickerhamomyces anomalus [Schwentke 2014]

References:
[Boucaud 1987] Boucaud, J.; Bigot, J.; Devaux, J. Partial purification and characterization of exo- and endo-1,3-beta-D glucanases from Atriplex leaf tissues, their involvement in cell extension growth and the effects of salinity (1987), J. Plant Physiol., 128, 337-349.
[Bielecki 1984] Bielecki, S.; Antczak, T.; Galas, E. beta-1,3-Glucanase from Streptomyces sp. 1228 (1984), Eur. Congr. Biotechnol., 2, 489-496.
[Barras 1969a] Barras, D.R.; Stone, B.A. II. Purification and properties of the beta-1,3-glucan exo-hydrolase (1969), Biochim. Biophys. Acta, 191, 342-353.
[Cortat 1972] Cortat, M.; Matile, P.; Wiemken, A. Isolation of glucanase-containing vesicles from budding Yeast (1972), Arch. Mikrobiol., 82, 189-205.
[Marshall 1975] Marshall, J.J.; Grand, R.J.A. Comparative studies on beta-glucan hydrolases. Isolation and characterization of an exo(1 yields 3)-beta-glucanase from the snail, Helix pomatia (1975), Arch. Biochem. Biophys., 167, 165-175.
[Fleet 1975] Fleet, G.H.; Phaff, H.J. Glucanases in Schizosaccharomyces. Isolation and properties of an exo-beta-glucanase from the cell extracts and culture fluid of Schizosaccharomyces japonicus var. Versatilis (1975), Biochim. Biophys. Acta, 401, 318-332.
[Ramirez 1989] Ramirez, M.; Hernandez, L.M.; Larriba, G. A similar protein portion for two exoglucanases secreted by Saccharomyces cerevisiae (1989), Arch. Microbiol., 151, 391-389.
[Molina 1989] Molina, M.; Cenamor, R.; Sanchez, M.; Nobela, C. Purification and some properties of Candida albicans exo-1,3-beta-glucanase (1989), J. Gen. Microbiol., 135, 309-314.
[Kitamoto 1987] Kitamoto, Y.; Kono, R.; Shimotori, A.; Mori, N.; Ichikawa, Y. Purification and some properties of an exo-beta-1,3-glucanase from Trichoderma harzianum (1987), Agric. Biol. Chem., 51, 3385-3386.
[Jeffcoat 1987] Jeffcoat, R.; Kirkwood, S. Implication of histidine at the active site of exo-beta-(1-3)-D-glucanase from Basidiomycete sp. QM 806 (1987), J. Biol. Chem., 262, 1088-1091.
[Hiura 1986] Hiura, N.; Kobayashi, M.; Nakajima, T.; Matsuda, K. Purification and some properties of two wall-associated (beta1,3)glucanases from Neurospora crassa cells (1986), Agric. Biol. Chem., 50, 2461-2467.
[Bucheli 1985] Bucheli, P.; Durr, M.; Buchala, A.J.; Meier, H. beta-Glucanases in developing cotton (Gossypium hirsutum L.) fibres (1985), Planta, 166, 530-536.
[Iwamuro 1985] Iwamuro, Y.; Aoki, M.; Mikami, Y. Purification and some properties of an exo-beta-1,3-glucanase from Porodisculus pendulus (1985), J. Ferment. Technol., 63, 405-409.
[Sanchez 1982a] Sanchez, A.; Villanueva, J.R.; Villa, T.G. Effect of tunicamycin on exo-1,3-beta-D-glucanase synthesis and secretion by cells and protoplasts of Saccharomyces cerevisiae (1982), J. Gen. Microbiol., 128, 3051-3060.
[Huber 1982] Huber, D.J.; Nevins, D.J. Exoglucanases from Zea mays L. seedlings: their role in beta-D-glucan hydrolysis and their potential role in extension growth (1982), Planta, 155, 467-472.
[Sanchez 1982b] Sanchez, A.; Nebreda, A.R.; Villa, T.G. Self-associating properties of yeast exo-beta-glucanases are dependent on the ionic strength (1982), FEBS Lett., 145, 213-216.
[Talbot 1982] Talbot, C.F.; Vacquier, V.D. The purification and characterization of an exo-beta (1,3)-glucanohydrolase from sea urchin eggs (1982), J. Biol. Chem., 257, 742-746.
[Huber 1981] Huber, D.J.; Nevins, D.J. Partial purification of endo- and exo-beta-D-glucanase enzymes from Zea mays L. seedlings and their involvement in cell-wall autohydrolysis (1981), Planta, 151, 206-214.
[Bamforth 1980] Bamforth, C.W. The adaptability, purification and properties of exo-beta 1,3-glucanase from the fungus Trichoderma reesei (1980), Biochem. J., 191, 863-866.
[Yokotsuka 1978] Yokotsuka, K.; Kakehashi, Y.; Oyama, S.; Kato, A.; Akatsuka, S.; Yoshitake, S.; Kushida, T. Production and properties of lytic enzyme and exo-beta-1,3-glucanase from Streptomyces murinus (1978), J. Ferment. Technol., 56, 599-605.
[Lachance 1977] Lachance, M.A.; Villa, T.G.; Phaff, H.J. Purification and partial characterization of an exo-beta-glucanase from the yeast Kluyveromyces aestaurii (1977), Can. J. Biochem., 55, 1001-1006.
[Nagasaki 1977] Nagasaki, S.; Saito, K.; Yamamoto, S. Purification and characterization of an exo beta-1,3-glucanase from a Fungi imperfecti (1977), Agric. Biol. Chem., 41, 493-502.
[Villa 1976] Villa, T.G.; Notario, V.; Benitez, T.; Villanueva, J.R. Purification of an exo-1,3-beta-glucanase from Candida utilis (1976), Can. J. Biochem., 54, 927-934.
[Xin Du; Mullins 1999] Xin Du; Mullins, J.T. Glucan 1,3-beta-glucosidase activities of Achlya bisexualis: synthesis and properties (1999), Mycologia, 91, 353-358.
[Kruse 1992] Kruse, D.; Cole, G.T. A seroreactive 120-kilodalton beta-1,3-glucanase of Coccidioides immitis which may participate in spherule morphogenesis (1992), Infect. Immun., 60, 4350-4363.
[Lorito 1994] Lorito, M.; hayes, C.K.; Di Pietro, A.; Woo, S.L.; Harman, G.E. Purification, characterization, and synergistic activity of a glucan 1,3-beta-glucosidase and an N-acetyl-beta-glucosaminidase from Trichoderma harzianum. (1994), Phytopathology, 84, 398-405.
[Cutfield 1992] Cutfield, S.; Brooke, G.; Sullivan, P.; Cutfield, J. Crystallization of the exo(1,3)-beta-glucanase from Candida albicans (1992), J. Mol. Biol., 225, 217-218.
[Chambers 1993a] Chambers, R.S.; Broughton, M.J.; Cannon, R.D.; Carne, A.; Emerson, G.W.; Sullivan, P.A. An exo-beta-(1,3)-glucanase of Candida albicans: purification of the enzyme and molecular cloning of the gene (1993), J. Gen. Microbiol., 139, 325-334.
[Pitson 1995] Pitson, S.M.; Seviour, R.J.; McDougall, B.M.; Woodward, J.R.; Stone, B.A. Purification and characterization of three extracellular (1,3)-beta-D-glucan glucohydrolases from the filamentous fungus Acremonium persicinum (1995), Biochem. J., 308, 733-741.
[Kasahara 1992] Kasahara, S.; Nakajima, T.; Miyamoto, C.; Wada, K.; Furuichi, Y.; Ichishima, E. Characterization and mode of action of exo-1,3-beta-D-glucanase from Aspergillus saitoi (1992), J. Ferment. Bioeng., 74, 238-240.
[Hrmova 1996] Hrmova, M.; Harvey, A.J.; Wang, J.; Shirley, N.J.; Jones, G.P.; Stone, B.A.; Hoj, P.B.; Fincher, G.B. Barley beta-D-glucan exohydrolases with beta-D-glucosidase activity (1996), J. Biol. Chem., 271, 5277-5286.
[Nikolskaya 1998] Nikolskaya, A.N.; Pitkin, J.W.; Schaeffer, H.J.; Ahn, J.H.; Walton, J.D EXG1p, a novel exo-beta1,3-glucanase from the fungus Cochliobolus carbonum, contains a repeated motiv present in other proteins that interact with polysaccharides (1998), Biochim. Biophys. Acta, 142, 632-636.
[Kotake 1997] Kotake, T.; Nakagawa, N.; Takeda, K.; Sakurai, N. Purification an characterization of wall-bound exo-1,3-beta-D-glucanase from barley (Hordeum vulgare L.) seedlings (1997), Plant Cell Physiol., 38, 194-200.
[Suzuki 2001] Suzuki, K.; Yabe, T.; Maruyama, Y.; Abe, K.; Nakajima, T. Characterization of recombinant yeast exo-beta-1,3-glucanase (Exg 1p) expressed in Escherichia coli cells (2001), Biosci. Biotechnol. Biochem., 65, 1310-1314.
[Kulminskaya 2001] Kulminskaya, A.A.; Thomsen, K.K.; Shabalin, K.A.; Sidorenko, I.A.; Eneyskaya, E.V.; Savel'ev, A.N.; Neustroev, K.N. Isolation, enzymatic properties, and mode of action of an exo-1,3-beta-glucanase from Trichoderma viride (2001), Eur. J. Biochem., 268, 6123-6131.
[Bara 2003] Bara, M.T.; Lima, A.L.; Ulhoa, C.J. Purification and characterization of an exo-beta-1,3-glucanase produced by Trichoderma asperellum (2003), FEMS Microbiol. Lett., 219, 81-85.
[McLeod 2003] McLeod, A.; Smart, C.D.; Fry, W.E. Characterization of 1,3-beta-glucanase and 1,3;1,4-beta-glucanase genes from Phytophthora infestans (2003), Fungal Genet. Biol., 38, 250-263.
[Narumi 2001] Narumi, T.; Suzuki, Y.; Rokushika, S.; Ohnishi, M. Cellular exo-1,3-beta-glucanase from baker's yeast Saccharomyces cerevisiae: purification, and the molecular and catalytic characterization (2001), J. Biol. Macromol., 1, 68-73.
[Sun 2006] Sun, H.; Yang, J.; Lin, C.; Huang, X.; Xing, R.; Zhang, K.Q. Purification and properties of a beta-1,3-glucanase from Chaetomium sp. that is involved in mycoparasitism (2006), Biotechnol. Lett., 28, 131-135.
[Genta 2007] Genta, F.A.; Dumont, A.F.; Marana, S.R.; Terra, W.R.; Ferreira, C. The interplay of processivity, substrate inhibition and a secondary substrate binding site of an insect exo-beta-1,3-glucanase (2007), Biochim. Biophys. Acta, 1774, 1079-1091.
[Kawai 2006] Kawai, R.; Igarashi, K.; Samejima, M. Gene cloning and heterologous expression of glycoside hydrolase family 55 beta-1,3-glucanase from the basidiomycete Phanerochaete chrysosporium (2006), Biotechnol. Lett., 28, 365-371.
[Lin 2007] Lin, C.; Yang, J.; Sun, H.; Huang, X.; Wang, R.; Zhang, K.Q. Purification and characterization of a beta-1,3-glucanase from the novel mycoparasite Periconia byssoides (2007), Biotechnol. Lett., 29, 617-622.
[Izgue 2007a] Izgue, F.; Altinbay, D.; Tuereli, A.E. In vitro susceptibilities of Candida spp. to Panomycocin, a novel exo-beta-1,3-glucanase isolated from Pichia anomala NCYC 434 (2007), Microbiol. Immunol., 51, 797-803.
[Xu 2006] Xu, Z.; Shih, M.C.; Poulton, J.E. An extracellular Xu, Z.; Shih, M.C.; Poulton, J.E.: An extracellular exo-beta-(1,3)-glucanase from Pichia pastoris: purification, characterization, molecular cloning, and functional expression (2006), Protein Expr. Purif., 47, 118-127.
[Li 2007] Li, H.; Chen, J.; Li, A.; Li, D. Purification and partial characterization of beta-1,3-glucanase from Chaetomium thermophilum (2007), World J. Microbiol. Biotechnol., 23, 1297-1303.
[Vijayendra 2009] Vijayendra, S.V.; Kashiwagi, Y. Characterization of a new acid stable exo-beta-1,3-glucanase of Rhizoctonia solani and its action on microbial polysaccharides (2009), Int. J. Biol. Macromol., 44, 92-97.
[Marcello 2008] Marcello, C.M.; Steindorff, A.S.; da Silva, S.P.; Silva, R.D.; Mendes Bataus, L.A.; Ulhoa, C.J. Expression analysis of the exo-beta-1,3-glucanase from the mycoparasitic fungus Trichoderma asperellum (2008), Microbiol. Res., 165, 75-81.
[Peng 2009] Peng, Y.; Chi, Z.M.; Wang, X.H.; Li, J. Purification and molecular characterization of exo-beta-1,3-glucanases from the marine yeast Williopsis saturnus WC91-2 (2009), Appl. Microbiol. Biotechnol., 85, 85-94.
[Kumagai 2010] Kumagai, Y.; Ojima, T. Isolation and characterization of two types of beta-1,3-glucanases from the common sea hare Aplysia kurodai (2010), Comp. Biochem. Physiol. B, 155, 138-144.
[Peng 2011] Peng, Y.; Liu, G.L.; Yu, X.J.; Wang, X.H.; Jing, L.; Chi, Z.M. Cloning of exo-beta-1,3-glucanase gene from a marine yeast Williopsis saturnus and its overexpression in Yarrowia lipolytica (2011), Mar. Biotechnol., 13, 193-204.
[Ooi 2009] Ooi, T.; Sato, H.; Matsumoto, K.; Taguchi, S. A unique post-translational processing of an exo-beta-1,3-glucanase of Penicillium sp. KH10 expressed in Aspergillus oryzae (2009), Protein Expr. Purif., 67, 126-131.
[OConnell 2011] OConnell, E.; Piggott, C.; Tuohy, M. Purification of exo-1,3-beta-glucanase, a new extracellular glucanolytic enzyme from Talaromyces emersonii (2011), Appl. Microbiol. Biotechnol., 89, 685-696.
[Krajaejun 2010] Krajaejun, T.; Keeratijarut, A.; Sriwanichrak, K.; Lowhnoo, T.; Rujirawat, T.; Petchthong, T.; Yingyong, W.; Kalambaheti, T.; Smittipat, N.; Juthayothin, T.; Sullivan, T.D. The 74-kilodalton immunodominant antigen of the pathogenic oomycete Pythium insidiosum is a putative exo-1,3-beta-glucanase (2010), Clin. Vaccine Immunol., 17, 1203-1210.
[Nakatani 2014] Nakatani, Y.; Larsen, D.S.; Cutfield, S.M.; Cutfield, J.F. Major change in regiospecificity for the exo-1,3-beta-glucanase from Candida albicans following its conversion to a glycosynthase (2014), Biochemistry, 53, 3318-3326.
[Fu 2013] Fu, H.; Feng, J.; Aboukhaddour, R.; Cao, T.; Hwang, S.F.; Strelkov, S.E. An exo-1,3-beta-glucanase GLU1 contributes to the virulence of the wheat tan spot pathogen Pyrenophora tritici-repentis (2013), Fungal Biol., 117, 673-681.
[Konno 2014] Konno, N.; Nakade, K.; Nishitani, Y.; Mizuno, M.; Sakamoto, Y. Lentinan degradation in the Lentinula edodes fruiting body during postharvest preservation is reduced by downregulation of the exo-beta-1,3-glucanase EXG2 (2014), J. Agric. Food Chem., 62, 8153-8157.
[Jiang 2017a] Jiang, C.; Song, J.; Cong, H.; Zhang, J.; Yang, Q. Expression and characterization of a novel antifungal exo-beta-1,3-glucanase from Chaetomium cupreum (2017), Appl. Biochem. Biotechnol., 182, 261-275.
[Guo 2015] Guo, Y.; Yan, Q.; Yang, Y.; Yang, S.; Liu, Y.; Jiang, Z. Expression and characterization of a novel beta-glucosidase, with transglycosylation and exo-beta-1,3-glucanase activities, from Rhizomucor miehei (2015), Food Chem., 175, 431-438.
[Mohammadi 2018] Mohammadi, S.; Parvizpour, S.; Razmara, J.; Abu Bakar, F.D.; Illias, R.M.; Mahadi, N.M.; Murad, A.M. Structure prediction of a novel exo-beta-1,3-glucanase: insights into the cold adaptation of psychrophilic yeast Glaciozyma antarctica PI12 (2018), Interdiscip. Sci., 10, 157-168.
[Yang 2015] Yang, Y.; Zhang, L.; Guo, M.; Sun, J.; Matsukawa, S.; Xie, J.; Wei, D. Novel alpha-L-arabinofuranosidase from Cellulomonas fimi ATCC 484 and its substrate-specificity analysis with the aid of computer (2015), J. Agric. Food Chem., 63, 3725-3733.
[Lim 2016] Lim, Y.; Kim, B.; Kim, S.; So, J.; Kim, W. Molecular cloning and functional expression of extracellular exo-beta-(1,3)-glucanase from Candida fermentati SI (2016), Microbiol. Biotechnol. Lett., 44, 317-323.
[Zhou 2015a] Zhou, Y.; Zhang, W.; Liu, Z.; Wang, J.; Yuan, S. Purification, characterization and synergism in autolysis of a group of 1,3-beta-glucan hydrolases from the pilei of Coprinopsis cinerea fruiting bodies (2015), Microbiology, 161, 1978-1989.
[Keeratijarut 2015] Keeratijarut, A.; Lohnoo, T.; Rujirawat, T.; Yingyong, W.; Kalambaheti, T.; Miller, S.; Phuntumart, V.; Krajaejun, T. The immunoreactive exo-1,3-beta-glucanase from the pathogenic oomycete Pythium insidiosum is temperature regulated and exhibits glycoside hydrolase activity (2015), PLoS ONE, 10, e0135239.
[Schwentke 2014] Schwentke, J.; Sabel, A.; Petri, A.; Koenig, H.; Claus, H. The yeast Wickerhamomyces anomalus AS1 secretes a multifunctional exo-beta-1,3-glucanase with implications for winemaking (2014), Yeast, 31, 349-359.
[Jiang 2017b] Jiang, C.; Song, J.; Cong, H.; Zhang, J.; Yang, Q. Expression and characterization of a novel antifungal Exo-beta-1,3-glucanase from Chaetomium cupreum (2017), Appl. Biochem. Biotechnol., 182, 261-275 .
[Zhou 2017] Zhou, J.; Li, Z.; Wu, J.; Li, L.; Li, D.; Ye, X.; Luo, X.; Huang, Y.; Cui, Z.; Cao, H. Functional Analysis of a novel beta-(1,3)-glucanase from Corallococcus sp. strain EGB containing a fascin-like module (2017), Appl. Environ. Microbiol., 83, e01016-17 .
[Papageorgiou 2017] Papageorgiou, A.C.; Chen, J.; Li, D. Crystal structure and biological implications of a glycoside hydrolase family 55 beta-1,3-glucanase from Chaetomium thermophilum (2017), Biochim. Biophys. Acta, 1865, 1030-1038 .
[Zhou 2015b] Zhou, Y.; Zhang, W.; Liu, Z.; Wang, J.; Yuan, S. Purification, characterization and synergism in autolysis of a group of 1,3-beta-glucan hydrolases from the pilei of Coprinopsis cinerea fruiting bodies (2015), Microbiology, 161, 1978-1989 .
[Dubrovskaya 2018] Dubrovskaya, Y.; Shubina, L.; Makarieva, T.; Bakunina, I. The effect of pentacyclic guanidine alkaloids from the marine sponge Monanchora pulchra Lambe, 1894 on the activity of natural beta-1,3-D-glucanase from the marine fungus Chaetomium indicum Corda, 1840 and the marine bivalve mollusk Spisula sachalinensis, S (2018), Russ. J. Mar. Biol., 44, 127-134 .